RHEA:67080: a very long-chain fatty acid(in) + ATP + H2O = a very long-chain fatty acid(out) + ADP + phosphate + H(+)

Left side:
- a very long-chain fatty acid [very long-chain fatty acid anion] (inside): CHEBI:58950; formula CO2R, charge -1; SMILES *C(=O)[O-]
- ATP [ATP(4−)]: CHEBI:30616; formula C10H12N5O13P3, charge -4; SMILES Nc1ncnc2c1ncn2[C@@H]1O[C@H](COP(=O)([O-])OP(=O)([O-])OP(=O)([O-])[O-])[C@@H](O)[C@H]1O
- H2O [water]: CHEBI:15377; formula H2O, charge 0; SMILES O
Right side:
- a very long-chain fatty acid [very long-chain fatty acid anion] (outside): CHEBI:58950; formula CO2R, charge -1; SMILES *C(=O)[O-]
- ADP [ADP(3−)]: CHEBI:456216; formula C10H12N5O10P2, charge -3; SMILES Nc1ncnc2c1ncn2[C@@H]1O[C@H](COP(=O)([O-])OP(=O)([O-])[O-])[C@@H](O)[C@H]1O
- phosphate [hydrogenphosphate]: CHEBI:43474; formula HO4P, charge -2; SMILES O=P([O-])([O-])O
- H(+) [hydron]: CHEBI:15378; formula H, charge 1; SMILES [H+]
Reaction SMILES (left to right): *C(=O)[O-].NC1=NC=NC2=C1N=CN2[C@@H]1O[C@H](COP(=O)([O-])OP(=O)([O-])OP(=O)([O-])[O-])[C@@H](O)[C@H]1O.[H]O[H]>>*C(=O)[O-].NC1=NC=NC2=C1N=CN2[C@@H]1O[C@H](COP(=O)([O-])OP(=O)([O-])[O-])[C@@H](O)[C@H]1O.O=P([O-])([O-])O.[H+]
Status: approved, transport across a membrane, chemically balanced.
Specific form of: a fatty acid(in) + ATP + H2O = a fatty acid(out) + ADP + phosphate + H(+) (RHEA:78843)
General form of 2 reaction(s):
- hexacosanoate(in) + ATP + H2O = hexacosanoate(out) + ADP + phosphate + H(+) (RHEA:67084)
- tetracosanoate(in) + ATP + H2O = tetracosanoate(out) + ADP + phosphate + H(+) (RHEA:67088)

Enzymes curated in Swiss-Prot (10 proteins, 4 organisms):
- Homo sapiens (Human): ABCD3, ATP-binding cassette sub-family D member 3 (P28288; physiological direction left-to-right; experimental; PMID:29397936); ABCD1, ATP-binding cassette sub-family D member 1 (P33897; physiological direction left-to-right; experimental; PMID:11248239, PMID:29397936, PMID:33500543, PMID:16946495, PMID:21145416, PMID:23671276); ABCD2, ATP-binding cassette sub-family D member 2 (Q9UBJ2; physiological direction left-to-right; experimental; PMID:29397936, PMID:16946495)
- Rattus norvegicus (Rat): Abcd1, ATP-binding cassette sub-family D member 1 (D3ZHR2; physiological direction left-to-right; experimental; PMID:12176987); Abcd3, ATP-binding cassette sub-family D member 3 (P16970; physiological direction left-to-right; by similarity); Abcd2, ATP-binding cassette sub-family D member 2 (Q9QY44; physiological direction left-to-right; by similarity)
- Danio rerio (Zebrafish) (Brachydanio rerio): abcd1, ATP-binding cassette sub-family D member 1 (F1RBC8; by similarity)
- Mus musculus (Mouse): Abcd1, ATP-binding cassette sub-family D member 1 (P48410; physiological direction left-to-right; by similarity); Abcd3, ATP-binding cassette sub-family D member 3 (P55096; physiological direction left-to-right; by similarity); Abcd2, ATP-binding cassette sub-family D member 2 (Q61285; physiological direction left-to-right; by similarity)

Literature: PMID:21145416, PMID:33500543, PMID:23671276
